Organism: Homo sapiens

Regulation collected from pathway and interaction resources:
MAPK3 (Mitogen-activated protein kinase 3) activates [this gene product] [PhosphoSite, SIGNOR, iPTMnet; PMID 18212060, 19828458]
Phosphorylation at Ser174 by MAPK3 [PhosphoSite, SIGNOR; PMID 19828458]
Binding partners, no direction known: ACMSD [HINT, HPRD, SPIKE; PMID 26871637, 16189514]; ACTN1 [HPRD, SPIKE; PMID 16189514, 16713569]; AKR1C3 [HPRD, SPIKE; PMID 16189514]; AR [BioGRID, HINT, Lit-BM-17, NetPath; PMID 18212060, 15684378, 19828458, 21730049, 23172223, 24722188]; ARHGAP29 [HPRD, SPIKE; PMID 16189514]; BEX2 [HPRD, SPIKE; PMID 16189514]; BIRC2 [HPRD, SPIKE; PMID 16189514]; CCDC14 [HPRD, SPIKE; PMID 16189514, 16713569]; CCDC185 [HPRD, SPIKE; PMID 16189514]; CDKN2B [HPRD, IntAct, SPIKE; PMID 16189514, 32296183]; CEP76 [HPRD, SPIKE; PMID 16189514, 17145710]; CLUAP1 [HPRD, InnateDB, IntAct, SPIKE; PMID 16189514, 32296183]; COX7A2L [HPRD, SPIKE; PMID 16189514]; DNAJC10 [HPRD, SPIKE; PMID 16189514]; ENOX2 [HPRD, SPIKE; PMID 16189514]; EWSR1 [HPRD, SPIKE; PMID 16189514, 16713569]; FAM156A [HPRD, SPIKE; PMID 16189514]; IL11 [HPRD, InnateDB, IntAct, SPIKE; PMID 16189514, 32296183]; ILF3 [HPRD, SPIKE; PMID 16189514]; KIAA0408 [HPRD, SPIKE; PMID 16189514]; LAS2 [HPRD, IntAct, SPIKE; PMID 16189514, 32296183, 17145710]; LNX1 [HPRD, SPIKE; PMID 16189514, 16713569]; MCRS1 [HPRD, SPIKE; PMID 16189514]; MED28 [HPRD, SPIKE; PMID 16189514]; MLF1 [HINT, HPRD, IntAct, SPIKE; PMID 26871637, 16189514, 31515488]; MXD3 [HPRD, SPIKE; PMID 16189514]; MYOZ1 [HPRD, SPIKE; PMID 16189514]; NCOA2 [Lit-BM-17, NetPath; PMID 19828458, 20448036]; NDEL1 [HPRD, SPIKE; PMID 16189514]; NDUFAF1 [HPRD, SPIKE; PMID 16189514]
Binding partners, no direction known: NDUFB9 [HPRD, IntAct, SPIKE; PMID 16189514, 32296183]; NIF3L1 [HPRD, SPIKE; PMID 16189514, 16713569]; NOL4 [HPRD, SPIKE; PMID 16189514]; NSUN4 [HPRD, SPIKE; PMID 16189514]; OTUB2 [HPRD, SPIKE; PMID 16189514]; PHYH [HPRD, IntAct, SPIKE; PMID 16189514, 32296183]; PNKD [HINT, HPRD, SPIKE; PMID 25910212, 16189514, 17145710]; PNKP [HPRD, SPIKE; PMID 16189514]; POLR1D [HPRD, SPIKE; PMID 16189514]; POLR1D [HPRD, SPIKE; PMID 16189514]; PRDX3 [HPRD, SPIKE; PMID 16189514]; PRKRIP1 [HPRD, SPIKE; PMID 16189514]; PSMF1 [HPRD, SPIKE; PMID 16189514, 16713569]; RADIL [HPRD, SPIKE; PMID 16189514]; SH2D4A [HPRD, InnateDB, SPIKE; PMID 16189514]; SNX20 [HPRD, SPIKE; PMID 16189514]; SNX7 [HPRD, SPIKE; PMID 16189514]; SPMIP9 [HPRD, SPIKE; PMID 16189514]; STAR [HINT, IntAct; PMID 25910212, 26871637, 32296183]; TCEA2 [HPRD, InnateDB, IntAct, SPIKE; PMID 16189514, 32296183]; TCF25 [HPRD, IntAct, SPIKE; PMID 16189514, 31515488, 32296183, 17145710]; TMEM123 [HPRD, IntAct, SPIKE; PMID 16189514, 32296183, 17145710]; TRIM27 [HPRD, SPIKE; PMID 16189514, 16713569]; TRIM51 [HPRD, SPIKE; PMID 16189514]; TRMT1 [HPRD, IntAct, SPIKE; PMID 16189514, 21516116, 32296183]; UBE2D4 [HPRD, SPIKE; PMID 16189514]; UTP25 [HPRD, SPIKE; PMID 16189514]; VTA1 [HPRD, SPIKE; PMID 16189514]; WTAP [HPRD, IntAct, SPIKE; PMID 16189514, 32296183]; ZBTB16 [HPRD, SPIKE; PMID 16189514]
Binding partners, no direction known: ZNF655 [HPRD, SPIKE; PMID 16189514]; ZSWIM2 [HPRD, SPIKE; PMID 16189514]

Intercellular roles and location: intracellular, transmembrane
NetPath pathways: Androgen receptor (AR)

Target: MAGEA11
Identifier: P43364
Protein name: Melanoma-associated antigen 11